MNXR157208: Exchange of Tyrtyr

Reaction: Tyrosyl-Tyrosine (MNXM744969) [side 1] = Tyrosyl-Tyrosine (MNXM744969) [side 2]
Mass and charge balanced. Transport between compartments.
Compounds:
- Tyrosyl-Tyrosine (MNXM744969; biggM:tyrtyr), C18H20N2O5, charge 0, SMILES N[C@H](CC1=CC=C(O)C=C1)C(=O)N[C@@H](CC1=CC=C(O)C=C1)C(=O)O

The same reaction in each source database:
- BiGG EX_tyrtyr_e (Exchange of Tyrtyr): Tyrosyl-Tyrosine [model boundary] = Tyrosyl-Tyrosine [extracellular]
